Caption: Higher spike precision in response to cortical-like EPSPs than dendrodendritic-like EPSPs. A, Example unitary (top) and average (bottom) responses to focal 2p-guided microstimulation of a presumptive cortical feedback excitatory input to an intact GC. Responses to two stimuli separated by 50 ms (20 Hz; timing indicated by asterisks). Diagram at left indicates likely location of cortical feedback EPSP based on the position of the focal stimulating electrode (apical dendrite, 62 μm from the soma). B, Example dendrodendritic EPSPs recorded in an intact GC (blue traces). EPSPs evoked by activating APs in a presynaptic mitral cells within a dual simultaneous recording (black traces). Inset, Comparison of initial phase and peak (arrows) of average cortical (red) and dendrodendritic (blue) EPSPs using the same scaling. C, Example responses recorded in the same intact GC to short (3 ms; red) and long (10 ms; blue) duration current steps that mimic the rising phase kinetics of cortical and dendrodendritic EPSPs. Both steps adjusted to be just-suprathreshold; just-subthreshold responses indicated by black traces. D, Plot of AP jitter (latency SD) in just-suprathreshold responses to 3 and 10 ms duration current steps. ***p = 9.047E−4, T = 6.026, paired t test. E, Summary diagram of three different activation modes for GCs: distal stimulation via dendrodendritic EPSPs (left), proximal stimulation via basal dendrite inputs (middle), and combined distal and proximal stimulation. Red circles indicate potential third excitatory pathway via cortical feedback inputs. Vertical brackets indicate likely dendritic zone required for maximal AP (red) and LTS (black) amplitude. Arrows indicate likely direction of AP propagation.
Paper: Functional Specialization of Interneuron Dendrites: Identification of Action Potential Initiation Zone in Axonless Olfactory Bulb Granule Cells. R. Todd Pressler, et al. J Neurosci. 2019 Dec 4;39(49):9674-9688. PMC6891067, F8
Pathway figure: Higher spike precision in response to cortical-like EPSPs than dendrodendritic-like EPSPs
